Curated chemical-gene interactions, Comparative Toxicogenomics Database (part 1 of 4)
Organism: Homo sapiens

The compound results in decreased expression of mRNA:
- BCL2, BIRC2, BIRC3, MCL1, SIRT1, TERT, XIAP (PMID 30316766)
- BIRC5 (PMID 31539632)

The compound results in increased phosphorylation of protein:
- MAPK1, MAPK3, MAPK8, MTOR, SRC (PMID 24576621)

The compound results in decreased phosphorylation of protein:
- AKT1, RPS6 (PMID 23151917)

The compound results in increased expression of mRNA:
- BAD (PMID 30316766)
- FOXO3 (PMID 31539632)

The compound results in increased activity of protein:
- CASP3 (PMID 30316766)

The compound results in decreased expression of protein:
- MCL1 (PMID 24576621)

The compound results in increased cleavage of protein:
- PARP1 (PMID 24576621)

Interactions in context:
- [sotorasib co-treated with trametinib co-treated with the compound] results in decreased expression of AADACP1 mRNA (PMID 36139627)
- [sotorasib co-treated with trametinib co-treated with the compound] results in increased expression of AADAT mRNA (PMID 36139627)
- [sotorasib co-treated with trametinib co-treated with the compound] results in increased expression of AATBC mRNA (PMID 36139627)
- [sotorasib co-treated with trametinib co-treated with the compound] results in increased expression of ABHD11 mRNA (PMID 36139627)
- [sotorasib co-treated with trametinib co-treated with the compound] results in decreased expression of ACHE mRNA (PMID 36139627)
- [sotorasib co-treated with trametinib co-treated with the compound] results in decreased expression of ACP7 mRNA (PMID 36139627)
- [sotorasib co-treated with trametinib co-treated with the compound] results in increased expression of ACSL5 mRNA (PMID 36139627)
- [sotorasib co-treated with trametinib co-treated with the compound] results in decreased expression of ACSM3 mRNA (PMID 36139627)
- [sotorasib co-treated with trametinib co-treated with the compound] results in increased expression of ACTA2 mRNA (PMID 36139627)
- [sotorasib co-treated with trametinib co-treated with the compound] results in decreased expression of ACTBL2 mRNA (PMID 36139627)
- [sotorasib co-treated with trametinib co-treated with the compound] results in increased expression of ACY3 mRNA (PMID 36139627)
- [sotorasib co-treated with trametinib co-treated with the compound] results in decreased expression of ADAMTS1 mRNA (PMID 36139627)
- [sotorasib co-treated with trametinib co-treated with the compound] results in decreased expression of ADAMTS16 mRNA (PMID 36139627)
- [sotorasib co-treated with trametinib co-treated with the compound] results in decreased expression of ADAMTS4 mRNA (PMID 36139627)
- [sotorasib co-treated with trametinib co-treated with the compound] results in increased expression of ADAMTS6 mRNA (PMID 36139627)
- [sotorasib co-treated with trametinib co-treated with the compound] results in decreased expression of ADGRG1 mRNA (PMID 36139627)
- [sotorasib co-treated with trametinib co-treated with the compound] results in increased expression of ADGRL3 mRNA (PMID 36139627)
- [sotorasib co-treated with trametinib co-treated with the compound] results in increased expression of ADNP-AS1 mRNA (PMID 36139627)
- [sotorasib co-treated with trametinib co-treated with the compound] results in decreased expression of ADRB2 mRNA (PMID 36139627)
- [sotorasib co-treated with trametinib co-treated with the compound] results in decreased expression of AFAP1-AS1 mRNA (PMID 36139627)
- [sotorasib co-treated with trametinib co-treated with the compound] results in decreased expression of AFAP1L1 mRNA (PMID 36139627)
- [sotorasib co-treated with trametinib co-treated with the compound] results in increased expression of AGR2 mRNA (PMID 36139627)
- [sotorasib co-treated with trametinib co-treated with the compound] results in increased expression of AKAP5 mRNA (PMID 36139627)
- [sotorasib co-treated with trametinib co-treated with the compound] results in decreased expression of AKNA mRNA (PMID 36139627)
- the compound binds to and results in decreased activity of AKR1C3 protein (PMID 30703376)
- the compound inhibits the reaction [AKR1C3 protein results in increased chemical synthesis of daunorubicinol] (PMID 30703376)
- the compound inhibits the reaction [AKR1C3 protein results in increased reduction of and results in decreased susceptibility to Daunorubicin] (PMID 30703376)
- AKT1 protein modified form results in decreased susceptibility to the compound (PMID 22653967)
- AKT1 protein mutant form inhibits the reaction [[Metformin co-treated with the compound] results in increased expression of BBC3 protein] (PMID 38479708)
- [sotorasib co-treated with trametinib co-treated with the compound] results in decreased expression of AKT3 mRNA (PMID 36139627)
- [sotorasib co-treated with trametinib co-treated with the compound] results in increased expression of ALDH1A2 mRNA (PMID 36139627)
- [sotorasib co-treated with trametinib co-treated with the compound] results in decreased expression of ALDOC mRNA (PMID 36139627)
- [sotorasib co-treated with trametinib co-treated with the compound] results in decreased expression of ALOXE3 mRNA (PMID 36139627)
- [sotorasib co-treated with trametinib co-treated with the compound] results in increased expression of ALPG mRNA (PMID 36139627)
- [sotorasib co-treated with trametinib co-treated with the compound] results in decreased expression of AMN1 mRNA (PMID 36139627)
- [sotorasib co-treated with trametinib co-treated with the compound] results in decreased expression of AMPD3 mRNA (PMID 36139627)
- [sotorasib co-treated with trametinib co-treated with the compound] results in decreased expression of ANG mRNA (PMID 36139627)
- [sotorasib co-treated with trametinib co-treated with the compound] results in decreased expression of ANGPTL4 mRNA (PMID 36139627)
- [sotorasib co-treated with trametinib co-treated with the compound] results in decreased expression of ANK3 mRNA (PMID 36139627)
- [sotorasib co-treated with trametinib co-treated with the compound] results in increased expression of ANKEF1 mRNA (PMID 36139627)
- [sotorasib co-treated with trametinib co-treated with the compound] results in increased expression of ANKRD2 mRNA (PMID 36139627)
- [sotorasib co-treated with trametinib co-treated with the compound] results in decreased expression of ANKRD24 mRNA (PMID 36139627)
- [sotorasib co-treated with trametinib co-treated with the compound] results in decreased expression of ANKRD37 mRNA (PMID 36139627)
- [sotorasib co-treated with trametinib co-treated with the compound] results in increased expression of ANKRD65 mRNA (PMID 36139627)
- [sotorasib co-treated with trametinib co-treated with the compound] results in decreased expression of ANO7 mRNA (PMID 36139627)
- [sotorasib co-treated with trametinib co-treated with the compound] results in decreased expression of ANPEP mRNA (PMID 36139627)
- [sotorasib co-treated with trametinib co-treated with the compound] results in increased expression of ANXA2R-AS1 mRNA (PMID 36139627)
- [sotorasib co-treated with trametinib co-treated with the compound] results in decreased expression of AOC3 mRNA (PMID 36139627)
- [sotorasib co-treated with trametinib co-treated with the compound] results in decreased expression of APLN mRNA (PMID 36139627)
- [sotorasib co-treated with trametinib co-treated with the compound] results in increased expression of APOBR mRNA (PMID 36139627)
- [sotorasib co-treated with trametinib co-treated with the compound] results in increased expression of APOL1 mRNA (PMID 36139627)
- [sotorasib co-treated with trametinib co-treated with the compound] results in increased expression of APOL3 mRNA (PMID 36139627)
- [sotorasib co-treated with trametinib co-treated with the compound] results in decreased expression of ARFGEF3 mRNA (PMID 36139627)
- [sotorasib co-treated with trametinib co-treated with the compound] results in decreased expression of ARHGAP31 mRNA (PMID 36139627)
- [sotorasib co-treated with trametinib co-treated with the compound] results in decreased expression of ARHGAP8 mRNA (PMID 36139627)
- [sotorasib co-treated with trametinib co-treated with the compound] results in increased expression of ARHGEF17-AS1 mRNA (PMID 36139627)
- [sotorasib co-treated with trametinib co-treated with the compound] results in increased expression of ARMH1 mRNA (PMID 36139627)
- [sotorasib co-treated with trametinib co-treated with the compound] results in increased expression of ASAH1-AS1 mRNA (PMID 36139627)
- [sotorasib co-treated with trametinib co-treated with the compound] results in decreased expression of ATAD3C mRNA (PMID 36139627)
- [sotorasib co-treated with trametinib co-treated with the compound] results in decreased expression of ATG9B mRNA (PMID 36139627)
- [sotorasib co-treated with trametinib co-treated with the compound] results in increased expression of ATP10D mRNA (PMID 36139627)
- [sotorasib co-treated with trametinib co-treated with the compound] results in decreased expression of ATP13A3 mRNA (PMID 36139627)
- [sotorasib co-treated with trametinib co-treated with the compound] results in decreased expression of ATP2A3 mRNA (PMID 36139627)
- [sotorasib co-treated with trametinib co-treated with the compound] results in decreased expression of ATP6V0D2 mRNA (PMID 36139627)
- [sotorasib co-treated with trametinib co-treated with the compound] results in increased expression of AVIL mRNA (PMID 36139627)
- [sotorasib co-treated with trametinib co-treated with the compound] results in increased expression of B4GAT1-DT mRNA (PMID 36139627)
- [sotorasib co-treated with trametinib co-treated with the compound] results in decreased expression of BACH2 mRNA (PMID 36139627)
- [Arsenic Trioxide co-treated with the compound] results in increased expression of BAD mRNA (PMID 31539632)
- the compound promotes the reaction [Arsenic Trioxide results in increased expression of BAD mRNA] (PMID 30316766)
- [sotorasib co-treated with trametinib co-treated with the compound] results in increased expression of BAMBI mRNA (PMID 36139627)
- [sotorasib co-treated with trametinib co-treated with the compound] results in decreased expression of BARX2 mRNA (PMID 36139627)
- [sotorasib co-treated with trametinib co-treated with the compound] results in decreased expression of BATF3 mRNA (PMID 36139627)
- [Arsenic Trioxide co-treated with the compound] results in increased expression of BAX mRNA (PMID 31539632)
- [the compound co-treated with Arsenic Trioxide] results in increased expression of BAX mRNA (PMID 30316766)
- BBC3 protein promotes the reaction [[Metformin co-treated with the compound] results in increased cleavage of CASP3 protein] (PMID 38479708)
- FOXO3 protein promotes the reaction [[Metformin co-treated with the compound] results in increased expression of BBC3 protein] (PMID 38479708)
- [Metformin co-treated with the compound] results in increased expression of BBC3 mRNA (PMID 38479708)
- [Metformin co-treated with the compound] results in increased expression of BBC3 protein (PMID 38479708)
- [Arsenic Trioxide co-treated with the compound] results in decreased expression of BCL2 mRNA (PMID 31539632)
- the compound promotes the reaction [Arsenic Trioxide results in decreased expression of BCL2 mRNA] (PMID 30316766)
- KRAS protein affects the reaction [the compound promotes the reaction [mirdametinib results in increased expression of BCL2L11 protein]] (PMID 24576621)
- the compound promotes the reaction [mirdametinib results in increased expression of BCL2L11 protein] (PMID 24576621)
- [sotorasib co-treated with trametinib co-treated with the compound] results in increased expression of BCL2L14 mRNA (PMID 36139627)
- [sotorasib co-treated with trametinib co-treated with the compound] results in decreased expression of BCO2 mRNA (PMID 36139627)
- [sotorasib co-treated with trametinib co-treated with the compound] results in decreased expression of BEX2 mRNA (PMID 36139627)
- [sotorasib co-treated with trametinib co-treated with the compound] results in increased expression of BICDL2 mRNA (PMID 36139627)
- [Arsenic Trioxide co-treated with the compound] results in increased expression of BID mRNA (PMID 31539632)
- [sotorasib co-treated with trametinib co-treated with the compound] results in decreased expression of BIN2 mRNA (PMID 36139627)
- [Arsenic Trioxide co-treated with the compound] results in decreased expression of BIRC2 mRNA (PMID 31539632)
- [the compound co-treated with Arsenic Trioxide] results in decreased expression of BIRC2 mRNA (PMID 30316766)
- the compound promotes the reaction [Arsenic Trioxide results in decreased expression of BIRC3 mRNA] (PMID 30316766)
- [Arsenic Trioxide co-treated with the compound] results in decreased expression of BIRC5 mRNA (PMID 31539632)
- [the compound co-treated with Arsenic Trioxide] results in decreased expression of BIRC5 mRNA (PMID 30316766)
- [sotorasib co-treated with trametinib co-treated with the compound] results in decreased expression of BLACAT1 mRNA (PMID 36139627)
- [sotorasib co-treated with trametinib co-treated with the compound] results in increased expression of BLNK mRNA (PMID 36139627)
- [sotorasib co-treated with trametinib co-treated with the compound] results in decreased expression of BMP6 mRNA (PMID 36139627)
- [sotorasib co-treated with trametinib co-treated with the compound] results in decreased expression of BMS1P10 mRNA (PMID 36139627)
- [sotorasib co-treated with trametinib co-treated with the compound] results in increased expression of BORCS8 mRNA (PMID 36139627)
- [sotorasib co-treated with trametinib co-treated with the compound] results in increased expression of BTC mRNA (PMID 36139627)
- [sotorasib co-treated with trametinib co-treated with the compound] results in increased expression of BTG2 mRNA (PMID 36139627)
- [sotorasib co-treated with trametinib co-treated with the compound] results in decreased expression of C1ORF116 mRNA (PMID 36139627)
- [sotorasib co-treated with trametinib co-treated with the compound] results in increased expression of C1R mRNA (PMID 36139627)
- [sotorasib co-treated with trametinib co-treated with the compound] results in increased expression of C1S mRNA (PMID 36139627)
- [sotorasib co-treated with trametinib co-treated with the compound] results in increased expression of C6ORF118 mRNA (PMID 36139627)
- [sotorasib co-treated with trametinib co-treated with the compound] results in increased expression of C7 mRNA (PMID 36139627)
- [sotorasib co-treated with trametinib co-treated with the compound] results in decreased expression of C7ORF57 mRNA (PMID 36139627)
- [sotorasib co-treated with trametinib co-treated with the compound] results in decreased expression of CA9 mRNA (PMID 36139627)
- [sotorasib co-treated with trametinib co-treated with the compound] results in increased expression of CACNA1D mRNA (PMID 36139627)
- [sotorasib co-treated with trametinib co-treated with the compound] results in decreased expression of CACNA1F mRNA (PMID 36139627)
- [sotorasib co-treated with trametinib co-treated with the compound] results in decreased expression of CACNB4 mRNA (PMID 36139627)
- [sotorasib co-treated with trametinib co-treated with the compound] results in decreased expression of CALB2 mRNA (PMID 36139627)
- [sotorasib co-treated with trametinib co-treated with the compound] results in decreased expression of CAPN12 mRNA (PMID 36139627)
- [sotorasib co-treated with trametinib co-treated with the compound] results in increased expression of CAPN8 mRNA (PMID 36139627)
- [sotorasib co-treated with trametinib co-treated with the compound] results in increased expression of CARD17P mRNA (PMID 36139627)
- [sotorasib co-treated with trametinib co-treated with the compound] results in increased expression of CASP1 mRNA (PMID 36139627)
- FOXO3 protein promotes the reaction [[Metformin co-treated with the compound] results in increased cleavage of CASP3 protein] (PMID 38479708)
- [Metformin co-treated with the compound] results in increased cleavage of CASP3 protein (PMID 38479708)
- the compound promotes the reaction [Arsenic Trioxide results in increased activity of CASP3 protein] (PMID 30316766)
- [sotorasib co-treated with trametinib co-treated with the compound] results in increased expression of CASTOR3P mRNA (PMID 36139627)
- [sotorasib co-treated with trametinib co-treated with the compound] results in increased expression of CATSPERE mRNA (PMID 36139627)
- [sotorasib co-treated with trametinib co-treated with the compound] results in decreased expression of CCDC110 mRNA (PMID 36139627)
- [sotorasib co-treated with trametinib co-treated with the compound] results in decreased expression of CCDC144BP mRNA (PMID 36139627)
- [sotorasib co-treated with trametinib co-treated with the compound] results in increased expression of CCDC87 mRNA (PMID 36139627)
- [sotorasib co-treated with trametinib co-treated with the compound] results in increased expression of CCDC89 mRNA (PMID 36139627)
- [sotorasib co-treated with trametinib co-treated with the compound] results in increased expression of CCDST mRNA (PMID 36139627)
- [sotorasib co-treated with trametinib co-treated with the compound] results in decreased expression of CCL22 mRNA (PMID 36139627)
- [sotorasib co-treated with trametinib co-treated with the compound] results in increased expression of CCM2L mRNA (PMID 36139627)
- [Metformin co-treated with the compound] results in decreased expression of CCNE1 protein (PMID 38479708)
- [sotorasib co-treated with trametinib co-treated with the compound] results in increased expression of CCNE2 mRNA (PMID 36139627)
- [sotorasib co-treated with trametinib co-treated with the compound] results in decreased expression of CCR1 mRNA (PMID 36139627)
- [sotorasib co-treated with trametinib co-treated with the compound] results in decreased expression of CD22 mRNA (PMID 36139627)
- [sotorasib co-treated with trametinib co-treated with the compound] results in decreased expression of CD274 mRNA (PMID 36139627)
- [sotorasib co-treated with trametinib co-treated with the compound] results in decreased expression of CD72 mRNA (PMID 36139627)
- [sotorasib co-treated with trametinib co-treated with the compound] results in increased expression of CD74 mRNA (PMID 36139627)
- [sotorasib co-treated with trametinib co-treated with the compound] results in increased expression of CD82 mRNA (PMID 36139627)
- [sotorasib co-treated with trametinib co-treated with the compound] results in decreased expression of CDCP1 mRNA (PMID 36139627)
- [Metformin co-treated with the compound] results in increased expression of CDH1 protein (PMID 38479708)
- [sotorasib co-treated with trametinib co-treated with the compound] results in decreased expression of CDH15 mRNA (PMID 36139627)
- [sotorasib co-treated with trametinib co-treated with the compound] results in decreased expression of CDH3 mRNA (PMID 36139627)
- [Metformin co-treated with the compound] results in decreased expression of CDK2 protein (PMID 38479708)
- [Metformin co-treated with the compound] results in increased expression of CDKN1A protein (PMID 38479708)
- [the compound co-treated with Arsenic Trioxide] results in increased expression of CDKN1A mRNA (PMID 31539632)
- [sotorasib co-treated with trametinib co-treated with the compound] results in increased expression of CDKN1A mRNA (PMID 36139627)
- [the compound co-treated with Arsenic Trioxide] results in increased expression of CDKN1B mRNA (PMID 31539632)
- [sotorasib co-treated with trametinib co-treated with the compound] results in decreased expression of CDKN1C mRNA (PMID 36139627)
- [sotorasib co-treated with trametinib co-treated with the compound] results in increased expression of CENPS mRNA (PMID 36139627)
- [sotorasib co-treated with trametinib co-treated with the compound] results in increased expression of CFAP184 mRNA (PMID 36139627)
- [sotorasib co-treated with trametinib co-treated with the compound] results in decreased expression of CFAP45 mRNA (PMID 36139627)
- [sotorasib co-treated with trametinib co-treated with the compound] results in decreased expression of CFAP92 mRNA (PMID 36139627)
- [sotorasib co-treated with trametinib co-treated with the compound] results in decreased expression of CFAP96 mRNA (PMID 36139627)
- [sotorasib co-treated with trametinib co-treated with the compound] results in increased expression of CFH mRNA (PMID 36139627)
- [sotorasib co-treated with trametinib co-treated with the compound] results in decreased expression of CHD7 mRNA (PMID 36139627)
- [sotorasib co-treated with trametinib co-treated with the compound] results in increased expression of CHD9NB mRNA (PMID 36139627)
- [sotorasib co-treated with trametinib co-treated with the compound] results in increased expression of CHGB mRNA (PMID 36139627)
- [sotorasib co-treated with trametinib co-treated with the compound] results in decreased expression of CHRM4 mRNA (PMID 36139627)
- [sotorasib co-treated with trametinib co-treated with the compound] results in increased expression of CHRNA10 mRNA (PMID 36139627)
- [sotorasib co-treated with trametinib co-treated with the compound] results in decreased expression of CIART mRNA (PMID 36139627)
- [sotorasib co-treated with trametinib co-treated with the compound] results in increased expression of CIMIP2A mRNA (PMID 36139627)
- [sotorasib co-treated with trametinib co-treated with the compound] results in decreased expression of CLDN9 mRNA (PMID 36139627)
- [sotorasib co-treated with trametinib co-treated with the compound] results in decreased expression of CLEC2B mRNA (PMID 36139627)
- [sotorasib co-treated with trametinib co-treated with the compound] results in increased expression of CNIH2 mRNA (PMID 36139627)
- [sotorasib co-treated with trametinib co-treated with the compound] results in decreased expression of COL13A1 mRNA (PMID 36139627)
- [sotorasib co-treated with trametinib co-treated with the compound] results in increased expression of COL1A2 mRNA (PMID 36139627)
- [sotorasib co-treated with trametinib co-treated with the compound] results in increased expression of COL5A3 mRNA (PMID 36139627)
- [sotorasib co-treated with trametinib co-treated with the compound] results in decreased expression of COL6A3 mRNA (PMID 36139627)
- [sotorasib co-treated with trametinib co-treated with the compound] results in increased expression of COL9A2 mRNA (PMID 36139627)
- [sotorasib co-treated with trametinib co-treated with the compound] results in increased expression of COLQ mRNA (PMID 36139627)
- [sotorasib co-treated with trametinib co-treated with the compound] results in increased expression of COXFA4L3 mRNA (PMID 36139627)
- [sotorasib co-treated with trametinib co-treated with the compound] results in increased expression of CPE mRNA (PMID 36139627)
- [sotorasib co-treated with trametinib co-treated with the compound] results in increased expression of CRACR2B mRNA (PMID 36139627)
- [sotorasib co-treated with trametinib co-treated with the compound] results in decreased expression of CREB3L1 mRNA (PMID 36139627)
- [sotorasib co-treated with trametinib co-treated with the compound] results in decreased expression of CREB3L3 mRNA (PMID 36139627)
- [sotorasib co-treated with trametinib co-treated with the compound] results in decreased expression of CREG2 mRNA (PMID 36139627)
- [sotorasib co-treated with trametinib co-treated with the compound] results in decreased expression of CRYBG1 mRNA (PMID 36139627)
- [sotorasib co-treated with trametinib co-treated with the compound] results in decreased expression of CRYM mRNA (PMID 36139627)
- [sotorasib co-treated with trametinib co-treated with the compound] results in increased expression of CSAD mRNA (PMID 36139627)
- [sotorasib co-treated with trametinib co-treated with the compound] results in decreased expression of CSF3 mRNA (PMID 36139627)
- [sotorasib co-treated with trametinib co-treated with the compound] results in decreased expression of CTSC mRNA (PMID 36139627)
- [sotorasib co-treated with trametinib co-treated with the compound] results in decreased expression of CTSL mRNA (PMID 36139627)
- [sotorasib co-treated with trametinib co-treated with the compound] results in increased expression of CTSO mRNA (PMID 36139627)
- [sotorasib co-treated with trametinib co-treated with the compound] results in increased expression of CX3CL1 mRNA (PMID 36139627)
- [sotorasib co-treated with trametinib co-treated with the compound] results in increased expression of CXCL5 mRNA (PMID 36139627)
- [sotorasib co-treated with trametinib co-treated with the compound] results in decreased expression of CXCL8 mRNA (PMID 36139627)
- [sotorasib co-treated with trametinib co-treated with the compound] results in increased expression of CYP26B1 mRNA (PMID 36139627)
- [sotorasib co-treated with trametinib co-treated with the compound] results in increased expression of CYP2B7P mRNA (PMID 36139627)
- [sotorasib co-treated with trametinib co-treated with the compound] results in decreased expression of CYP2T1P mRNA (PMID 36139627)
- [sotorasib co-treated with trametinib co-treated with the compound] results in decreased expression of DDIT4L mRNA (PMID 36139627)
- [sotorasib co-treated with trametinib co-treated with the compound] results in decreased expression of DDX59-AS1 mRNA (PMID 36139627)
- [sotorasib co-treated with trametinib co-treated with the compound] results in increased expression of DDX60 mRNA (PMID 36139627)
- [sotorasib co-treated with trametinib co-treated with the compound] results in decreased expression of DENND3 mRNA (PMID 36139627)
- [sotorasib co-treated with trametinib co-treated with the compound] results in decreased expression of DEPP1 mRNA (PMID 36139627)
- [sotorasib co-treated with trametinib co-treated with the compound] results in decreased expression of DEPTOR mRNA (PMID 36139627)
- [sotorasib co-treated with trametinib co-treated with the compound] results in increased expression of DHRS2 mRNA (PMID 36139627)
- [sotorasib co-treated with trametinib co-treated with the compound] results in increased expression of DIO2 mRNA (PMID 36139627)
- [sotorasib co-treated with trametinib co-treated with the compound] results in decreased expression of DKK3 mRNA (PMID 36139627)
- [sotorasib co-treated with trametinib co-treated with the compound] results in decreased expression of DLC1 mRNA (PMID 36139627)
- [sotorasib co-treated with trametinib co-treated with the compound] results in increased expression of DLEU2 mRNA (PMID 36139627)
- [sotorasib co-treated with trametinib co-treated with the compound] results in decreased expression of DMKN mRNA (PMID 36139627)
- [sotorasib co-treated with trametinib co-treated with the compound] results in increased expression of DNAAF8 mRNA (PMID 36139627)
- [sotorasib co-treated with trametinib co-treated with the compound] results in decreased expression of DNAH11 mRNA (PMID 36139627)
- [sotorasib co-treated with trametinib co-treated with the compound] results in decreased expression of DOC2B mRNA (PMID 36139627)
- [sotorasib co-treated with trametinib co-treated with the compound] results in decreased expression of DOK3 mRNA (PMID 36139627)
- [sotorasib co-treated with trametinib co-treated with the compound] results in increased expression of DRC3 mRNA (PMID 36139627)
- [sotorasib co-treated with trametinib co-treated with the compound] results in increased expression of DUOX1 mRNA (PMID 36139627)
- [sotorasib co-treated with trametinib co-treated with the compound] results in decreased expression of DUOX2 mRNA (PMID 36139627)
- [sotorasib co-treated with trametinib co-treated with the compound] results in decreased expression of DUOXA1 mRNA (PMID 36139627)
- [sotorasib co-treated with trametinib co-treated with the compound] results in decreased expression of DUSP4 mRNA (PMID 36139627)
- [sotorasib co-treated with trametinib co-treated with the compound] results in decreased expression of DUSP5 mRNA (PMID 36139627)
- [sotorasib co-treated with trametinib co-treated with the compound] results in decreased expression of DUSP6 mRNA (PMID 36139627)
- [sotorasib co-treated with trametinib co-treated with the compound] results in increased expression of DYNC1LI2-DT mRNA (PMID 36139627)
- [sotorasib co-treated with trametinib co-treated with the compound] results in increased expression of E2F2 mRNA (PMID 36139627)
- [sotorasib co-treated with trametinib co-treated with the compound] results in increased expression of E2F7 mRNA (PMID 36139627)

Compound: NVP-BKM120 (MeSH C571178)
